Dihomomethionine (cpd17407) in ModelSEED biochemistry

formula C7H15NO2S, charge 0; SMILES CSCCCC[C@H]([NH3+])C(=O)[O-]; InChIKey FBWIRBFZWNIGJC-LURJTMIESA-N

Synonyms: (2S)-2-azaniumyl-6-(methylsulfanyl)hexanoate; 2-amino-6-(methylsulfanyl)hexanoic acid; 6-(methylsulfanyl)norleucine; L-dihomomethionine

KEGG C17217; MetaCyc CPDQT-340; ChEBI 134632

Formed in:
- L-Amino acid + 2-Oxo-6-methylthiohexanoic acid <=> 2-Oxo acid + Dihomomethionine (rxn14384, EC 2.6.1.-)
- 2-Oxo-6-methylthiohexanoic acid + Amino-Acids-20 <=> Dihomomethionine + 2-Oxo-carboxylates (rxn27069, EC 2.6.1.-)
Consumed in:
- 2 NADPH + 2 O2 + 2 H+ + Dihomomethionine => 3 H2O + 2 NADP + CO2 + 5-Methylthiopentanaldoxime (rxn13986, EC 1.14.13.-)
- NADPH + O2 + Dihomomethionine => H2O + NADP + N-hydroxydihomomethionine (rxn23319, EC 1.14.13.-)
- 2 O2 + Dihomomethionine + 2 Reduced flavin <=> 3 H2O + CO2 + 2 H+ + 2 Flavin + 5-Methylthiopentanaldoxime (rxn41501, EC 1.14.14.42)
- O2 + Dihomomethionine + Reduced flavin <=> H2O + 2 H+ + Flavin + N-hydroxydihomomethionine (rxn45486)
- O2 + Dihomomethionine + reduced [NADPH--hemoprotein reductase] <=> H2O + 2 H+ + N-hydroxydihomomethionine + oxidized [NADPH--hemoprotein reductase] (rxn49697)
- 2 O2 + Dihomomethionine + 2 reduced [NADPH--hemoprotein reductase] <=> 3 H2O + CO2 + 2 H+ + 5-Methylthiopentanaldoxime + 2 oxidized [NADPH--hemoprotein reductase] (rxn50090)